One subsystem of Swainston2016 - Reconstruction of human metabolic network (Recon 2.2) (BioModels MODEL1603150001), a genome-scale metabolic model of Homo sapiens: 78 reactions and 12 genes.

- alpha GalNAc globoside [cytoplasm] ⇌ alpha GalNAc globoside [Golgi apparatus]. acgagbside hs intracellular transport, no gene assigned. PMID 15907394. unknown mechanism for transport - however must get to other intracellular compartments (e.g. lysosome for degradation) NJ
- alpha-GalNAc-(1->3)-[alpha-Fuc-(1->2)]-beta-Gal-(1->3)-alpha-GalNAc-(1->3)-[alpha-Fuc-(1->2)]-beta-Gal-(1->4)-beta-GlcNAc-(1->3)-beta-Gal-(1->4)-beta-Glc-(1->1')-Cer [Golgi apparatus] ⇌ alpha-GalNAc-(1->3)-[alpha-Fuc-(1->2)]-beta-Gal-(1->3)-alpha-GalNAc-(1->3)-[alpha-Fuc-(1->2)]-beta-Gal-(1->4)-beta-GlcNAc-(1->3)-beta-Gal-(1->4)-beta-Glc-(1->1')-Cer [cytoplasm]. blood group intracellular transport, no gene assigned. unknown mechanism, however these blood groups need to make it to the extracellular surface of cells NJ
- Type IIIAb [Golgi apparatus] ⇌ Type IIIAb [cytoplasm]. blood group intracellular transport, no gene assigned. unknown mechanism, however these blood groups need to make it to the extracellular surface of cells NJ
- N-acetyl-D-galactosamine [Golgi apparatus] ⇌ N-acetyl-D-galactosamine [cytoplasm]. N-acetyl-galactosamine intracellular transport, no gene assigned. unknown mechanism - may be vesicular NJ
- beta GalNAc globoside [cytoplasm] ⇌ beta GalNAc globoside [Golgi apparatus]. acgbgbside hs intracellular transport, no gene assigned. PMID 15907394. unknown mechanism for transport - however must get to other intracellular compartments (e.g. lysosome for degradation) NJ
- sialyl (1,3) sialyl (2,6) galactosylgloboside [cytoplasm] ⇌ sialyl (1,3) sialyl (2,6) galactosylgloboside [Golgi apparatus]. acn13acngalgbside hs intracellular transport, no gene assigned. PMID 8206147. unknown mechanism for transport - intracellular transport occurs, most details are unknown - see for example Varki glycobiology text or numerous reviews (PMID: 8206147) NJ
- sialyl (2,3) sialyl (2,6) galactosylgloboside [cytoplasm] ⇌ sialyl (2,3) sialyl (2,6) galactosylgloboside [Golgi apparatus]. acn23acngalgbside intracellular transport, no gene assigned. PMID 8206147. unknown mechanism for transport - intracellular transport occurs, most details are unknown - see for example Varki glycobiology text or numerous reviews (PMID: 8206147) NJ
- 3,8-LD1 [Golgi apparatus] ⇌ 3,8-LD1 [cytoplasm]. blood group intracellular transport, no gene assigned. unknown mechanism, however these blood groups need to make it to the extracellular surface of cells NJ
- disialyl galactosylgloboside [cytoplasm] ⇌ disialyl galactosylgloboside [Golgi apparatus]. acnacngalgbside hs intracellular transport, no gene assigned. PMID 8206147. unknown mechanism for transport - intracellular transport occurs, most details are unknown - see for example Varki glycobiology text or numerous reviews (PMID: 8206147) NJ
- VI3NeuAc-nLc6Cer [Golgi apparatus] ⇌ VI3NeuAc-nLc6Cer [cytoplasm]. blood group intracellular transport, no gene assigned. unknown mechanism, however these blood groups need to make it to the extracellular surface of cells NJ
- acetate [cytoplasm] ⇌ acetate [Golgi apparatus]. acetate transport, Golgi apparatus, no gene assigned. PMID 15755952.
- N-acylsphingosine [cytoplasm] ⇌ N-acylsphingosine [Golgi apparatus]. ceramide transport protein, encoded by CERT1 [HGNC:2205]. PMID 12803919, 14685229, 15596449, 15907394. non-vesicular intracellular transport of ceramide
- D-glucosyl-N-acylsphingosine [cytoplasm] ⇌ D-glucosyl-N-acylsphingosine [Golgi apparatus]. ceramide transport protein, encoded by CERT1 [HGNC:2205]. PMID 12803919, 14685229, 15596449, 15907394. non-vesicular intracellular transport of glucocerebroside
- choline phosphate(1-) [cytoplasm] ⇌ choline phosphate(1-) [Golgi apparatus]. choline phosphate intracellular transport, no gene assigned. unknown mechanism for transport - no strong evidence to indicate further lysosomal or golgi metabolism NJ
- choline [Golgi apparatus] ⇌ choline [cytoplasm]. choline intracellular transport, no gene assigned. unknown mechanism NJ
- H2O [cytoplasm] + ATP(4-) [cytoplasm] + cholesterol [Golgi apparatus] → ADP(3-) [cytoplasm] + H+ [cytoplasm] + phosphate [cytoplasm] + cholesterol [cytoplasm]. cholesterol efflux (ATP depedent), golgi, encoded by ABCA1 [HGNC:29]. PMID 10655069, 12600718.
- CMP(2-) [Golgi apparatus] + CMP-N-acetyl-beta-neuraminate(2-) [cytoplasm] ⇌ CMP(2-) [cytoplasm] + CMP-N-acetyl-beta-neuraminate(2-) [Golgi apparatus]. CMP-Sia Golgi transport via CMP antiport, encoded by SLC35A1 [HGNC:11021]. PMID 12759756, 9010752, 9644260.
- CO2 [cytoplasm] ⇌ CO2 [Golgi apparatus]. CO2 Golgi transport, no gene assigned.
- coenzyme A(4-) [cytoplasm] ⇌ coenzyme A(4-) [Golgi apparatus]. CoA transport in Golgi via diffusion, no gene assigned.
- Digalactosylceramidesulfate [cytoplasm] ⇌ Digalactosylceramidesulfate [Golgi apparatus]. digalsgalside hs intracellular transport, no gene assigned. PMID 8206147. unknown mechanism for transport - intracellular transport occurs, most details are unknown - see for example Varki glycobiology text or numerous reviews (PMID: 8206147) NJ
- Digalactosylceramide [cytoplasm] ⇌ Digalactosylceramide [Golgi apparatus]. digalside hs intracellular transport, no gene assigned. unknown mechanism for transport - however must get to other intracellular compartments (e.g. lysosome for degradation) NJ
- F1alpha [Golgi apparatus] ⇌ F1alpha [lysosome]. F1alpha transport (from golgi to lysosome), no gene assigned.
- III3Fuc-nLc6Cer [Golgi apparatus] ⇌ III3Fuc-nLc6Cer [cytoplasm]. blood group intracellular transport, no gene assigned. unknown mechanism, however these blood groups need to make it to the extracellular surface of cells NJ
- Lea glycolipid [Golgi apparatus] ⇌ Lea glycolipid [cytoplasm]. blood group intracellular transport, no gene assigned. unknown mechanism, however these blood groups need to make it to the extracellular surface of cells NJ
- alpha-D-GalNAc-(1->3)-[alpha-L-Fuc-(1->2)]-beta-D-Gal-(1->3)-[alpha-L-Fuc-(1->4)]-beta-D-GlcNAc-(1->3)-beta-D-Gal-(1->4)-beta-D-Glc-(1->1')-Cer [Golgi apparatus] ⇌ alpha-D-GalNAc-(1->3)-[alpha-L-Fuc-(1->2)]-beta-D-Gal-(1->3)-[alpha-L-Fuc-(1->4)]-beta-D-GlcNAc-(1->3)-beta-D-Gal-(1->4)-beta-D-Glc-(1->1')-Cer [cytoplasm]. blood group intracellular transport, no gene assigned. unknown mechanism, however these blood groups need to make it to the extracellular surface of cells NJ
- alpha-Neu5Ac-(2->3)-beta-D-Gal (1->4)-[alpha-L-Fuc-(1->3)]-beta-D-GlcNAc-(1->3)-beta-D-Gal-(1->4)-beta-D-Glc-(1<->1')-Cer [Golgi apparatus] ⇌ alpha-Neu5Ac-(2->3)-beta-D-Gal (1->4)-[alpha-L-Fuc-(1->3)]-beta-D-GlcNAc-(1->3)-beta-D-Gal-(1->4)-beta-D-Glc-(1<->1')-Cer [cytoplasm]. blood group intracellular transport, no gene assigned. unknown mechanism, however these blood groups need to make it to the extracellular surface of cells NJ
- IV3-a-Neu5Ac,III4-a-Fuc-Lc4Cer [Golgi apparatus] ⇌ IV3-a-Neu5Ac,III4-a-Fuc-Lc4Cer [cytoplasm]. blood group intracellular transport, no gene assigned. unknown mechanism, however these blood groups need to make it to the extracellular surface of cells NJ
- alpha-L-Fuc-(1->2)-beta-D-Gal-(1->4)-[alpha-L-Fuc-(1->3)]-beta-D-GlcNAc-(1->3)-beta-D-Gal-(1->4)-beta-D-Glc-(1->1')-Cer [Golgi apparatus] ⇌ alpha-L-Fuc-(1->2)-beta-D-Gal-(1->4)-[alpha-L-Fuc-(1->3)]-beta-D-GlcNAc-(1->3)-beta-D-Gal-(1->4)-beta-D-Glc-(1->1')-Cer [cytoplasm]. blood group intracellular transport, no gene assigned. unknown mechanism, however these blood groups need to make it to the extracellular surface of cells NJ
- V3Fuc,III3Fuc-nLc6Cer [Golgi apparatus] ⇌ V3Fuc,III3Fuc-nLc6Cer [cytoplasm]. blood group intracellular transport, no gene assigned. unknown mechanism, however these blood groups need to make it to the extracellular surface of cells NJ
- (Gal)4 (Glc)1 (GlcNAc)3 (LFuc)3 (Cer)1 [Golgi apparatus] ⇌ (Gal)4 (Glc)1 (GlcNAc)3 (LFuc)3 (Cer)1 [cytoplasm]. blood group intracellular transport, no gene assigned. unknown mechanism, however these blood groups need to make it to the extracellular surface of cells NJ
- (Gal)3 (Glc)1 (GlcNAc)2 (LFuc)3 (Cer)1 [Golgi apparatus] ⇌ (Gal)3 (Glc)1 (GlcNAc)2 (LFuc)3 (Cer)1 [cytoplasm]. blood group intracellular transport, no gene assigned. unknown mechanism, however these blood groups need to make it to the extracellular surface of cells NJ
- Leb glycolipid [Golgi apparatus] ⇌ Leb glycolipid [cytoplasm]. blood group intracellular transport, no gene assigned. unknown mechanism, however these blood groups need to make it to the extracellular surface of cells NJ
- Lacto-N-fucopentaosyl III ceramide [Golgi apparatus] ⇌ Lacto-N-fucopentaosyl III ceramide [cytoplasm]. blood group intracellular transport, no gene assigned. unknown mechanism, however these blood groups need to make it to the extracellular surface of cells NJ
- (Gal)3 (Glc)1 (GlcNAc)1 (LFuc)2 (Cer)1 [Golgi apparatus] ⇌ (Gal)3 (Glc)1 (GlcNAc)1 (LFuc)2 (Cer)1 [cytoplasm]. blood group intracellular transport, no gene assigned. unknown mechanism, however these blood groups need to make it to the extracellular surface of cells NJ
- fucosyl galactosylgloboside [cytoplasm] ⇌ fucosyl galactosylgloboside [Golgi apparatus]. fucgalgbside hs intracellular transport, no gene assigned. PMID 8206147. unknown mechanism for transport - intracellular transport occurs, most details are unknown - see for example Varki glycobiology text or numerous reviews (PMID: 8206147) NJ
- Gal-GlcNAc-Gal globoside [cytoplasm] ⇌ Gal-GlcNAc-Gal globoside [Golgi apparatus]. galacglcgalgbside hs intracellular transport, no gene assigned. PMID 8206147. unknown mechanism for transport - intracellular transport occurs, most details are unknown - see for example Varki glycobiology text or numerous reviews (PMID: 8206147) NJ
- (Gal)3 (Glc)1 (GlcNAc)1 (LFuc)1 (Cer)1 [Golgi apparatus] ⇌ (Gal)3 (Glc)1 (GlcNAc)1 (LFuc)1 (Cer)1 [cytoplasm]. blood group intracellular transport, no gene assigned. unknown mechanism, however these blood groups need to make it to the extracellular surface of cells NJ
- (Gal)4 (Glc)1 (GlcNAc)2 (LFuc)1 (Cer)1 [Golgi apparatus] ⇌ (Gal)4 (Glc)1 (GlcNAc)2 (LFuc)1 (Cer)1 [cytoplasm]. blood group intracellular transport, no gene assigned. unknown mechanism, however these blood groups need to make it to the extracellular surface of cells NJ
- alpha-D-Gal-(1->3)-beta-D-Gal-(1->4)-[alpha-L-Fuc-(1->3)]-beta-D-GlcNAc-(1->3)-[alpha-D-Gal-(1->3)-beta-D-Gal-(1->4)-[alpha-L-Fuc-(1->3)]-beta-D-GlcNAc-(1->6)]-beta-D-Gal-(1->4)-beta-D-GlcNAc-(1->3)-beta-D-Gal-(1->4)-beta-D-Glc-(1<->1')-Cer [Golgi apparatus] ⇌ alpha-D-Gal-(1->3)-beta-D-Gal-(1->4)-[alpha-L-Fuc-(1->3)]-beta-D-GlcNAc-(1->3)-[alpha-D-Gal-(1->3)-beta-D-Gal-(1->4)-[alpha-L-Fuc-(1->3)]-beta-D-GlcNAc-(1->6)]-beta-D-Gal-(1->4)-beta-D-GlcNAc-(1->3)-beta-D-Gal-(1->4)-beta-D-Glc-(1<->1')-Cer [cytoplasm]. blood group intracellular transport, no gene assigned. unknown mechanism, however these blood groups need to make it to the extracellular surface of cells NJ
- Gal-Gal-Gal-Gal-Gal-Glc-Cer [cytoplasm] ⇌ Gal-Gal-Gal-Gal-Gal-Glc-Cer [Golgi apparatus]. galgalgalthcrm hs intracellular transport, no gene assigned. PMID 8206147. unknown mechanism for transport - intracellular transport occurs, most details are unknown - see for example Varki glycobiology text or numerous reviews (PMID: 8206147) NJ
- beta-D-galactosyl-(1->4)-beta-D-glucosyl-(1<->1)-N-acylsphingosine [cytoplasm] ⇌ beta-D-galactosyl-(1->4)-beta-D-glucosyl-(1<->1)-N-acylsphingosine [Golgi apparatus]. galgluside hs intracellular transport, no gene assigned. unknown mechanism for transport - however must get to other intracellular compartments (e.g. lysosome for degradation) NJ
- N-acyl-beta-D-galactosylsphingosine [cytoplasm] ⇌ N-acyl-beta-D-galactosylsphingosine [Golgi apparatus]. galactocerebroside intracellular transport, no gene assigned. unknown mechanism for transport - not known if it is energy dependent or not, recycling and IC transport is important to get it to other areas of the cell NJ
- GD1beta [cytoplasm] ⇌ GD1beta [Golgi apparatus]. gd1b2 hs intracellular transport, no gene assigned. PMID 8206147. unknown mechanism for transport - intracellular transport occurs, most details are unknown - see for example Varki glycobiology text or numerous reviews (PMID: 8206147) NJ
- GD1c [cytoplasm] ⇌ GD1c [Golgi apparatus]. gd1c hs  intracellular transport, no gene assigned. PMID 8206147. unknown mechanism for transport - intracellular transport occurs, most details are unknown - see for example Varki glycobiology text or numerous reviews (PMID: 8206147) NJ
- GDP(3-) [cytoplasm] ⇌ GDP(3-) [Golgi apparatus]. GDP intracellular transport, no gene assigned. unknown mechanism for transport - likely translocated, unknown transporter/mechanism though NJ
- D-glucopyranose [cytoplasm] ⇌ D-glucopyranose [Golgi apparatus]. glucose transport, Golgi apparatus, encoded by SLC2A1 [HGNC:11005]. PMID 15384581.
- GP1c alpha [cytoplasm] ⇌ GP1c alpha [Golgi apparatus]. gp1calpha hs intracellular transport, no gene assigned. PMID 8206147. unknown mechanism for transport - intracellular transport occurs, most details are unknown - see for example Varki glycobiology text or numerous reviews (PMID: 8206147) NJ
- GP1c [cytoplasm] ⇌ GP1c [Golgi apparatus]. gp1c hs intracellular transport, no gene assigned. PMID 8206147. unknown mechanism for transport - intracellular transport occurs, most details are unknown - see for example Varki glycobiology text or numerous reviews (PMID: 8206147) NJ
- GQ1balpha [cytoplasm] ⇌ GQ1balpha [Golgi apparatus]. gq1balpha hs intracellular transport, no gene assigned. PMID 8206147. unknown mechanism for transport - intracellular transport occurs, most details are unknown - see for example Varki glycobiology text or numerous reviews (PMID: 8206147) NJ
- GQ1b [cytoplasm] ⇌ GQ1b [Golgi apparatus]. gq1b hs intracellular transport, no gene assigned. PMID 8206147. unknown mechanism for transport - intracellular transport occurs, most details are unknown - see for example Varki glycobiology text or numerous reviews (PMID: 8206147) NJ
- alpha-Neu5Ac-(2->8)-alpha-Neu5Ac-(2->3)-beta-Gal-(1->3)-beta-GalNAc-(1->4)-[alpha-Neu5Ac-(2->3)]-beta-Gal-(1->4)-beta-Glc-(1<->1')-Cer [cytoplasm] ⇌ alpha-Neu5Ac-(2->8)-alpha-Neu5Ac-(2->3)-beta-Gal-(1->3)-beta-GalNAc-(1->4)-[alpha-Neu5Ac-(2->3)]-beta-Gal-(1->4)-beta-Glc-(1<->1')-Cer [Golgi apparatus]. gt1a hs intracellular transport, no gene assigned. PMID 8206147. unknown mechanism for transport - intracellular transport occurs, most details are unknown - see for example Varki glycobiology text or numerous reviews (PMID: 8206147) NJ
- H2O [cytoplasm] ⇌ H2O [Golgi apparatus]. H2O transport, Golgi apparatus, no gene assigned.
- H+ [Golgi apparatus] ⇌ H+ [cytoplasm]. proton diffusion (Golgi), no gene assigned.
- H+ [Golgi apparatus] + potassium(1+) [cytoplasm] ⇌ H+ [cytoplasm] + potassium(1+) [Golgi apparatus]. potassium transport  via proton antiport, encoded by SLC9A7 [HGNC:17123] or SLC9A8 [HGNC:20728]. PMID 11279194, 15522866.
- D-mannose [Golgi apparatus] → D-mannose [cytoplasm]. mannose efflux from Golgi apparatus, no gene assigned.
- sodium(1+) [cytoplasm] + H+ [Golgi apparatus] ⇌ H+ [cytoplasm] + sodium(1+) [Golgi apparatus]. sodium proton antiporter (H:NA is 1:1), encoded by SLC9A7 [HGNC:17123] or SLC9A8 [HGNC:20728]. PMID 11279194, 15522866.
- 9-O-Acetylated GD3 [cytoplasm] ⇌ 9-O-Acetylated GD3 [Golgi apparatus]. oagd3 hs intracellular transport, no gene assigned. PMID 8206147. unknown mechanism for transport - intracellular transport occurs, most details are unknown - see for example Varki glycobiology text or numerous reviews (PMID: 8206147) NJ
- 9-O-Acetylated GT3 [cytoplasm] ⇌ 9-O-Acetylated GT3 [Golgi apparatus]. oagt3 hs intracellular transport, no gene assigned. PMID 8206147. unknown mechanism for transport - intracellular transport occurs, most details are unknown - see for example Varki glycobiology text or numerous reviews (PMID: 8206147) NJ
- phosphatidate(2-) [cytoplasm] ⇌ phosphatidate(2-) [Golgi apparatus]. phosphatidate scramblase, no gene assigned. PMID 10856717.
- 3'-phosphonato-5'-adenylyl sulfate(4-) [cytoplasm] ⇌ 3'-phosphonato-5'-adenylyl sulfate(4-) [Golgi apparatus]. 3-Phosphoadenylyl sufate Golgi transport, encoded by SLC35B2 [HGNC:16872]. PMID 12716889.
- adenosine 3',5'-bismonophosphate(4-) [Golgi apparatus] → adenosine 3',5'-bismonophosphate(4-) [cytoplasm]. adenosine 3,5-bisphosphate Golgi transport, no gene assigned.
- phosphatidylcholine [cytoplasm] ⇌ phosphatidylcholine [Golgi apparatus]. phosphatidylcholine scramblase, no gene assigned. PMID 10856717.
- phosphatidylethanolamine [cytoplasm] ⇌ phosphatidylethanolamine [Golgi apparatus]. phosphatidylethanolamine scramblase, no gene assigned. PMID 10856717.
- phosphate [Golgi apparatus] → phosphate [cytoplasm]. phosphate transport, Golgi apparatus, no gene assigned.
- phosphatidyl-L-serine(1-) [cytoplasm] ⇌ phosphatidyl-L-serine(1-) [Golgi apparatus]. phosphatidylserine scramblase, no gene assigned. PMID 10856717.
- protein-linked serine or threonine residue (O-glycosylation site) [Golgi apparatus] ⇌ protein-linked serine or threonine residue (O-glycosylation site) [lysosome]. Ser/Thr transport (from golgi to lysosome), no gene assigned. PMID 10811962, 11161786.
- sulfatide galactocerebroside [cytoplasm] ⇌ sulfatide galactocerebroside [Golgi apparatus]. sgalside hs intracellular transport, no gene assigned. unknown mechanism for transport - however must get to other intracellular compartments (e.g. lysosome for degradation) NJ
- sphingomyelin d18:1(1+) [cytoplasm] ⇌ sphingomyelin d18:1(1+) [Golgi apparatus]. sphingomyelin intracellular transport, no gene assigned. PMID 15907394. unknown mechanism for transport - however must get to other intracellular compartments (e.g. lysosome for degradation) NJ
- UDP-D-galactose(2-) [cytoplasm] → UDP-D-galactose(2-) [Golgi apparatus]. UDPgalactose transport (Golgi) (EC 5.1.3.2), no gene assigned. PMID 11117433.
- UDP-D-galactose(2-) [cytoplasm] + UMP(2-) [Golgi apparatus] ⇌ UDP-D-galactose(2-) [Golgi apparatus] + UMP(2-) [cytoplasm]. UDP-Gal Golgi transport via CMP antiport, encoded by SLC35A2 [HGNC:11022]. PMID 11784306, 8889805, 9010752, 9399569, 9562625.
- UDP-alpha-D-glucuronate(3-) [Golgi apparatus] + UMP(2-) [cytoplasm] ⇌ UDP-alpha-D-glucuronate(3-) [cytoplasm] + UMP(2-) [Golgi apparatus]. UDPGlcA Golgi transport via UMP antiport, no gene assigned.
- UDP-D-glucose(2-) [cytoplasm] + UMP(2-) [Golgi apparatus] ⇌ UMP(2-) [cytoplasm] + UDP-D-glucose(2-) [Golgi apparatus]. UDP-Glc Golgi transport via CMP antiport, encoded by SLC35A3 [HGNC:11023] or SLC35B4 [HGNC:20584] or SLC35D2 [HGNC:20799]. PMID 10393322, 15082721, 15607426, 15911612, 1730575, 3093474.
- UMP(2-) [Golgi apparatus] + UDP-alpha-D-xylose(2-) [cytoplasm] ⇌ UMP(2-) [cytoplasm] + UDP-alpha-D-xylose(2-) [Golgi apparatus]. UDP-Xyl Golgi transport via CMP antiport, encoded by SLC35B4 [HGNC:20584]. PMID 15911612, 1730575, 3093474.
- UMP(2-) [Golgi apparatus] + UDP-N-acetyl-D-galactosamine(2-) [cytoplasm] ⇌ UDP-N-acetyl-D-galactosamine(2-) [Golgi apparatus] + UMP(2-) [cytoplasm]. UDP-GalNAc Golgi transport via CMP antiport, encoded by SLC35A2 [HGNC:11022]. PMID 11784306, 8889805, 9010752, 9399569, 9562625.
- UDP-N-acetyl-alpha-D-glucosamine(2-) [cytoplasm] + UMP(2-) [Golgi apparatus] ⇌ UDP-N-acetyl-alpha-D-glucosamine(2-) [Golgi apparatus] + UMP(2-) [cytoplasm]. UDP-GlcNAc Golgi transport via CMP antiport, encoded by SLC35D2 [HGNC:20799]. PMID 15082721, 15607426.
- Xyl-L-Ser (protein) [endoplasmic reticulum] → Xyl-L-Ser (protein) [Golgi apparatus]. Xyl-L-Ser (protein) transport from endoplasmic reticulum to Golgi apparatus, no gene assigned. PMID 8496172. immunocytochemistry, subcellular fractionation, and electron microscopy have demonstrated that xylosylation begins in the ER and continues in the early Golgi [Kearns, J Biol Chem 1993] PMID: 8496172 NCD
- GDP-L-fucose(2-) [cytoplasm] + GMP(2-) [Golgi apparatus] ⇌ GDP-L-fucose(2-) [Golgi apparatus] + GMP(2-) [cytoplasm]. GDPFuc Golgi transport via CMP antiport, encoded by SLC35C1 [HGNC:20197]. PMID 11326279, 11326280.
- GMP(2-) [cytoplasm] ⇌ GMP(2-) [Golgi apparatus]. GMP transport (Golgi) (EC 6.3.5.2), no gene assigned. PMID 7706277.

Subsystem: Transport, golgi apparatus